Caption: While AMPK is dispensable in maintaining podocyte and glomerular function under normal fed conditions, with type 1 diabetes, AMPK may play an important role in mitigating the progression of DKD. Loss of AMPK in podocytes exacerbated lipid deposition in diabetic glomeruli, which, in turn, damaged mitochondria, leading to mt-DNA leakage into the cytoplasm and activation of the cGAS-STING pathway. Activation of the STING pathway leads to p65 activation and enhances the transcription of genes associated with inflammation. Simultaneously, the loss of AMPK enhances aberrant glycolysis in the podocytes. These metabolic shifts in podocytes also drive EndMT, and their cumulative effects promote the progression of glomerular fibrosis under diabetic conditions
Paper: AMPK is dispensable for physiological podocyte and glomerular functions but prevents glomerular fibrosis in experimental diabetes. Swayam Prakash Srivastava, et al. Cell Death Discov. 2026;12(NA). PMC13153347, F9
Pathway figure: Hypothetical model of the proposed AMPK function in type 1 diabetic glomerular podocytes
